RHEA:33891: chanoclavine-I dehydrogenase

Enzyme classification: EC 1.1.1.332, chanoclavine-I dehydrogenase
Equation: chanoclavine-I + NAD(+) = chanoclavine-I aldehyde + NADH + H(+)
Left side:
- chanoclavine-I [chanoclavine-I(1+)]: CHEBI:72949; formula C16H21N2O, charge 1; SMILES C[NH2+][C@@H]1Cc2c[nH]c3cccc(c23)[C@H]1/C=C(\C)CO
- NAD(+) [NAD(1−)]: CHEBI:57540; formula C21H26N7O14P2, charge -1; SMILES NC(=O)c1ccc[n+]([C@@H]2O[C@H](COP(=O)([O-])OP(=O)([O-])OC[C@H]3O[C@@H](n4cnc5c(N)ncnc54)[C@H](O)[C@@H]3O)[C@@H](O)[C@H]2O)c1
Right side:
- chanoclavine-I aldehyde [chanoclavine-I aldehyde(1+)]: CHEBI:71487; formula C16H19N2O, charge 1; SMILES C[NH2+][C@@H]1Cc2c[nH]c3cccc(c23)[C@H]1/C=C(\C)C=O
- NADH [NADH(2−)]: CHEBI:57945; formula C21H27N7O14P2, charge -2; SMILES NC(=O)C1=CN([C@@H]2O[C@H](COP(=O)([O-])OP(=O)([O-])OC[C@H]3O[C@@H](n4cnc5c(N)ncnc54)[C@H](O)[C@@H]3O)[C@@H](O)[C@H]2O)C=CC1
- H(+) [hydron]: CHEBI:15378; formula H, charge 1; SMILES [H+]
Reaction SMILES (left to right): C[NH2+][C@@H]1C/C2=C/NC3=C2C(=CC=C3)[C@H]1/C=C(\C)CO.NC(=O)C1=CC=C[N+]([C@@H]2O[C@H](COP(=O)([O-])OP(=O)([O-])OC[C@H]3O[C@@H](N4C=NC5=C4N=CN=C5N)[C@H](O)[C@@H]3O)[C@@H](O)[C@H]2O)=C1>>C[NH2+][C@@H]1C/C2=C/NC3=C2C(=CC=C3)[C@H]1/C=C(\C)C=O.NC(=O)C1=CN([C@@H]2O[C@H](COP(=O)([O-])OP(=O)([O-])OC[C@H]3O[C@@H](N4C=NC5=C4N=CN=C5N)[C@H](O)[C@@H]3O)[C@@H](O)[C@H]2O)C=CC1.[H+]
Status: approved, chemically balanced.
Cross-references: MetaCyc RXN-13468; KEGG R10128

Enzymes curated in Swiss-Prot (8 proteins, 8 organisms):
- Aspergillus fumigatus (Neosartorya fumigata): fgaDH, Chanoclavine-I dehydrogenase (D3J0Z1; experimental; PMID:20039019)
- Aspergillus fumigatus (strain ATCC MYA-4609 / CBS 101355 / FGSC A1100 / Af293) (Neosartorya fumigata): easD, Chanoclavine-I dehydrogenase easD (Q4WZ66; experimental; PMID:20039019)
- Trichophyton mentagrophytes (strain ATCC MYA-4681 / CBS 112371) (Arthroderma benhamiae): easD, Chanoclavine-I dehydrogenase easD (D4AK45; experimental; PMID:22403186)
- Arthroderma otae (strain ATCC MYA-4605 / CBS 113480) (Microsporum canis): easD, Chanoclavine-I dehydrogenase easD (C5FTN0; by similarity)
- Claviceps fusiformis (Ergot fungus): easD, Chanoclavine-I dehydrogenase easD (A8C7R7; by similarity)
- Claviceps purpurea (Ergot fungus) (Sphacelia segetum): easD, Chanoclavine-I dehydrogenase easD (O94207; by similarity)
- Claviceps purpurea (strain 20.1) (Ergot fungus) (Sphacelia segetum): easD, Chanoclavine-I dehydrogenase easD (M1VVW5; by similarity)
- Trichophyton verrucosum (strain HKI 0517): easD, Chanoclavine-I dehydrogenase easD (D4D446; by similarity)

Literature: PMID:22403186, PMID:20039019
